Organism: Saccharomyces cerevisiae S288C
EC: 6.3.4.-, 6.3.4.9, 6.3.4.10, 6.3.4.11, 6.3.4.15
Location: Cytoplasm
General function: Involved in biotin-[acetyl-CoA-carboxylase] ligase activity
Specific function: Post-translational modification of specific protein by attachment of biotin. Acts on various carboxylases such as acetyl- CoA-carboxylase, pyruvate carboxylase, propionyl CoA carboxylase, and 3-methylcrotonyl CoA carboxylase

Pathways:
Biotin metabolism (ec00780)

Reactions:
Adenosine triphosphate + Biotin + hydron => Pyrophosphate + Biotinyl-5'-AMP

Metabolites:
Adenosine monophosphate; Adenosine triphosphate; Pyrophosphate; Biotin; Biotinyl-5'-AMP; hydron

Gene Ontology:
Function: biotin-protein ligase activity; biotin-[acetyl-CoA-carboxylase] ligase activity; catalytic activity; ligase activity; ligase activity, forming carbon-nitrogen bonds
Process: metabolic process; macromolecule metabolic process; macromolecule modification; protein modification process

References:
PMID 7649444, PMID 8972577, PMID 9169867, PMID 14562095, PMID 14562106

Protein: Biotin--protein ligase (BPL1, YDL141W, UniProt P48445); also called Biotin apo-protein ligase, Biotin--[methylmalonyl-CoA-carboxytransferase] ligase, Biotin--[propionyl-CoA-carboxylase [ATP-hydrolyzing]] ligase, Holocarboxylase synthetase, HCS, Biotin--[methylcrotonoyl-CoA-carboxylase] ligase, Biotin--[acetyl-CoA-carboxylase] ligase